Organism: Homo sapiens
Source: HGNC, mainclass

Members (4):
LIMK1, LIMK2, TESK1, TESK2

Category: LIMK/TESK kinase family